Reaction: H2O + Lys-Ile-Val-Lys-Cys-Phe-Ala-Cys-Gly-Lys <-> Ala-Cys-Gly-Lys + Lys-Ile-Val-Lys-Cys-Phe (SABIO-RK)

Human immunodeficiency virus: HIV-1 retropepsin (EC 3.4.23.16).
  - H2O + Lys-Ile-Val-Lys-Cys-Phe-Ala-Cys-Gly-Lys => Ala-Cys-Gly-Lys + Lys-Ile-Val-Lys-Cys-Phe; rate law Michaelis-Menten; recombinant; pH 5.6, 37 °C; kcat/Km(Lys-Ile-Val-Lys-Cys-Phe-Ala-Cys-Gly-Lys) 200 M^-1 s^-1, kcat 0.06 s^-1, concentration(Lys-Ile-Val-Lys-Cys-Phe-Ala-Cys-Gly-Lys) 2e-05 to 0.002 M, Km(Lys-Ile-Val-Lys-Cys-Phe-Ala-Cys-Gly-Lys) 0.00032 M